BioModels MODEL1112100000: Jönsson2005_WUSCHELexpression_ShootApicalMeristem (part 21 of 29)

Publication: PMID 15961462

This is a Systems Biology Markup Language (SBML) file, generated by MathSBML 2.5.13 (4 May 2006) 13-May-2006 20:05:11.205513. SBML is a form of XML, and most XML files will not display properly in an internet browser. To view the contents of an XML file use the "Page Source" or equivalent button on you browser.

2800. Diffusion of A from Cell 22 to Cell 24: Brusselator Variable A in Cell 22 [Cell 22] => Brusselator Variable A in Cell 24 [Cell 24]
   rate = (A_22 + (-1) * A_24) * Da
2801. Diffusion of A from Cell 22 to Cell 37: Brusselator Variable A in Cell 22 [Cell 22] => Brusselator Variable A in Cell 37 [Cell 37]
   rate = (A_22 + (-1) * A_37) * Da
2802. Diffusion of A from Cell 22 to Cell 43: Brusselator Variable A in Cell 22 [Cell 22] => Brusselator Variable A in Cell 43 [Cell 43]
   rate = (A_22 + (-1) * A_43) * Da
2803. Diffusion of A from Cell 23 to Cell 33: Brusselator Variable A in Cell 23 [Cell 23] => Brusselator Variable A in Cell 33 [Cell 33]
   rate = (A_23 + (-1) * A_33) * Da
2804. Diffusion of A from Cell 23 to Cell 45: Brusselator Variable A in Cell 23 [Cell 23] => Brusselator Variable A in Cell 45 [Cell 45]
   rate = (A_23 + (-1) * A_45) * Da
2805. Diffusion of A from Cell 23 to Cell 54: Brusselator Variable A in Cell 23 [Cell 23] => Brusselator Variable A in Cell 54 [Cell 54]
   rate = (A_23 + (-1) * A_54) * Da
2806. Diffusion of A from Cell 24 to Cell 25: Brusselator Variable A in Cell 24 [Cell 24] => Brusselator Variable A in Cell 25 [Cell 25]
   rate = (A_24 + (-1) * A_25) * Da
2807. Diffusion of A from Cell 24 to Cell 37: Brusselator Variable A in Cell 24 [Cell 24] => Brusselator Variable A in Cell 37 [Cell 37]
   rate = (A_24 + (-1) * A_37) * Da
2808. Diffusion of A from Cell 25 to Cell 26: Brusselator Variable A in Cell 25 [Cell 25] => Brusselator Variable A in Cell 26 [Cell 26]
   rate = (A_25 + (-1) * A_26) * Da
2809. Diffusion of A from Cell 25 to Cell 37: Brusselator Variable A in Cell 25 [Cell 25] => Brusselator Variable A in Cell 37 [Cell 37]
   rate = (A_25 + (-1) * A_37) * Da
2810. Diffusion of A from Cell 25 to Cell 39: Brusselator Variable A in Cell 25 [Cell 25] => Brusselator Variable A in Cell 39 [Cell 39]
   rate = (A_25 + (-1) * A_39) * Da
2811. Diffusion of A from Cell 26 to Cell 39: Brusselator Variable A in Cell 26 [Cell 26] => Brusselator Variable A in Cell 39 [Cell 39]
   rate = (A_26 + (-1) * A_39) * Da
2812. Diffusion of A from Cell 27 to Cell 31: Brusselator Variable A in Cell 27 [Cell 27] => Brusselator Variable A in Cell 31 [Cell 31]
   rate = (A_27 + (-1) * A_31) * Da
2813. Diffusion of A from Cell 27 to Cell 33: Brusselator Variable A in Cell 27 [Cell 27] => Brusselator Variable A in Cell 33 [Cell 33]
   rate = (A_27 + (-1) * A_33) * Da
2814. Diffusion of A from Cell 28 to Cell 31: Brusselator Variable A in Cell 28 [Cell 28] => Brusselator Variable A in Cell 31 [Cell 31]
   rate = (A_28 + (-1) * A_31) * Da
2815. Diffusion of A from Cell 28 to Cell 32: Brusselator Variable A in Cell 28 [Cell 28] => Brusselator Variable A in Cell 32 [Cell 32]
   rate = (A_28 + (-1) * A_32) * Da
2816. Diffusion of A from Cell 28 to Cell 44: Brusselator Variable A in Cell 28 [Cell 28] => Brusselator Variable A in Cell 44 [Cell 44]
   rate = (A_28 + (-1) * A_44) * Da
2817. Diffusion of A from Cell 29 to Cell 35: Brusselator Variable A in Cell 29 [Cell 29] => Brusselator Variable A in Cell 35 [Cell 35]
   rate = (A_29 + (-1) * A_35) * Da
2818. Diffusion of A from Cell 29 to Cell 47: Brusselator Variable A in Cell 29 [Cell 29] => Brusselator Variable A in Cell 47 [Cell 47]
   rate = (A_29 + (-1) * A_47) * Da
2819. Diffusion of A from Cell 29 to Cell 49: Brusselator Variable A in Cell 29 [Cell 29] => Brusselator Variable A in Cell 49 [Cell 49]
   rate = (A_29 + (-1) * A_49) * Da
2820. Diffusion of A from Cell 29 to Cell 57: Brusselator Variable A in Cell 29 [Cell 29] => Brusselator Variable A in Cell 57 [Cell 57]
   rate = (A_29 + (-1) * A_57) * Da
2821. Diffusion of A from Cell 30 to Cell 43: Brusselator Variable A in Cell 30 [Cell 30] => Brusselator Variable A in Cell 43 [Cell 43]
   rate = (A_30 + (-1) * A_43) * Da
2822. Diffusion of A from Cell 30 to Cell 50: Brusselator Variable A in Cell 30 [Cell 30] => Brusselator Variable A in Cell 50 [Cell 50]
   rate = (A_30 + (-1) * A_50) * Da
2823. Diffusion of A from Cell 31 to Cell 33: Brusselator Variable A in Cell 31 [Cell 31] => Brusselator Variable A in Cell 33 [Cell 33]
   rate = (A_31 + (-1) * A_33) * Da
2824. Diffusion of A from Cell 31 to Cell 44: Brusselator Variable A in Cell 31 [Cell 31] => Brusselator Variable A in Cell 44 [Cell 44]
   rate = (A_31 + (-1) * A_44) * Da
2825. Diffusion of A from Cell 31 to Cell 46: Brusselator Variable A in Cell 31 [Cell 31] => Brusselator Variable A in Cell 46 [Cell 46]
   rate = (A_31 + (-1) * A_46) * Da
2826. Diffusion of A from Cell 32 to Cell 38: Brusselator Variable A in Cell 32 [Cell 32] => Brusselator Variable A in Cell 38 [Cell 38]
   rate = (A_32 + (-1) * A_38) * Da
2827. Diffusion of A from Cell 32 to Cell 44: Brusselator Variable A in Cell 32 [Cell 32] => Brusselator Variable A in Cell 44 [Cell 44]
   rate = (A_32 + (-1) * A_44) * Da
2828. Diffusion of A from Cell 33 to Cell 45: Brusselator Variable A in Cell 33 [Cell 33] => Brusselator Variable A in Cell 45 [Cell 45]
   rate = (A_33 + (-1) * A_45) * Da
2829. Diffusion of A from Cell 33 to Cell 46: Brusselator Variable A in Cell 33 [Cell 33] => Brusselator Variable A in Cell 46 [Cell 46]
   rate = (A_33 + (-1) * A_46) * Da
2830. Diffusion of A from Cell 34 to Cell 35: Brusselator Variable A in Cell 34 [Cell 34] => Brusselator Variable A in Cell 35 [Cell 35]
   rate = (A_34 + (-1) * A_35) * Da
2831. Diffusion of A from Cell 34 to Cell 40: Brusselator Variable A in Cell 34 [Cell 34] => Brusselator Variable A in Cell 40 [Cell 40]
   rate = (A_34 + (-1) * A_40) * Da
2832. Diffusion of A from Cell 34 to Cell 41: Brusselator Variable A in Cell 34 [Cell 34] => Brusselator Variable A in Cell 41 [Cell 41]
   rate = (A_34 + (-1) * A_41) * Da
2833. Diffusion of A from Cell 34 to Cell 51: Brusselator Variable A in Cell 34 [Cell 34] => Brusselator Variable A in Cell 51 [Cell 51]
   rate = (A_34 + (-1) * A_51) * Da
2834. Diffusion of A from Cell 34 to Cell 52: Brusselator Variable A in Cell 34 [Cell 34] => Brusselator Variable A in Cell 52 [Cell 52]
   rate = (A_34 + (-1) * A_52) * Da
2835. Diffusion of A from Cell 35 to Cell 41: Brusselator Variable A in Cell 35 [Cell 35] => Brusselator Variable A in Cell 41 [Cell 41]
   rate = (A_35 + (-1) * A_41) * Da
2836. Diffusion of A from Cell 35 to Cell 57: Brusselator Variable A in Cell 35 [Cell 35] => Brusselator Variable A in Cell 57 [Cell 57]
   rate = (A_35 + (-1) * A_57) * Da
2837. Diffusion of A from Cell 35 to Cell 60: Brusselator Variable A in Cell 35 [Cell 35] => Brusselator Variable A in Cell 60 [Cell 60]
   rate = (A_35 + (-1) * A_60) * Da
2838. Diffusion of A from Cell 36 to Cell 42: Brusselator Variable A in Cell 36 [Cell 36] => Brusselator Variable A in Cell 42 [Cell 42]
   rate = (A_36 + (-1) * A_42) * Da
2839. Diffusion of A from Cell 36 to Cell 47: Brusselator Variable A in Cell 36 [Cell 36] => Brusselator Variable A in Cell 47 [Cell 47]
   rate = (A_36 + (-1) * A_47) * Da
2840. Diffusion of A from Cell 36 to Cell 48: Brusselator Variable A in Cell 36 [Cell 36] => Brusselator Variable A in Cell 48 [Cell 48]
   rate = (A_36 + (-1) * A_48) * Da
2841. Diffusion of A from Cell 37 to Cell 39: Brusselator Variable A in Cell 37 [Cell 37] => Brusselator Variable A in Cell 39 [Cell 39]
   rate = (A_37 + (-1) * A_39) * Da
2842. Diffusion of A from Cell 37 to Cell 43: Brusselator Variable A in Cell 37 [Cell 37] => Brusselator Variable A in Cell 43 [Cell 43]
   rate = (A_37 + (-1) * A_43) * Da
2843. Diffusion of A from Cell 37 to Cell 59: Brusselator Variable A in Cell 37 [Cell 37] => Brusselator Variable A in Cell 59 [Cell 59]
   rate = (A_37 + (-1) * A_59) * Da
2844. Diffusion of A from Cell 38 to Cell 40: Brusselator Variable A in Cell 38 [Cell 38] => Brusselator Variable A in Cell 40 [Cell 40]
   rate = (A_38 + (-1) * A_40) * Da
2845. Diffusion of A from Cell 38 to Cell 44: Brusselator Variable A in Cell 38 [Cell 38] => Brusselator Variable A in Cell 44 [Cell 44]
   rate = (A_38 + (-1) * A_44) * Da
2846. Diffusion of A from Cell 38 to Cell 56: Brusselator Variable A in Cell 38 [Cell 38] => Brusselator Variable A in Cell 56 [Cell 56]
   rate = (A_38 + (-1) * A_56) * Da
2847. Diffusion of A from Cell 38 to Cell 67: Brusselator Variable A in Cell 38 [Cell 38] => Brusselator Variable A in Cell 67 [Cell 67]
   rate = (A_38 + (-1) * A_67) * Da
2848. Diffusion of A from Cell 39 to Cell 53: Brusselator Variable A in Cell 39 [Cell 39] => Brusselator Variable A in Cell 53 [Cell 53]
   rate = (A_39 + (-1) * A_53) * Da
2849. Diffusion of A from Cell 39 to Cell 59: Brusselator Variable A in Cell 39 [Cell 39] => Brusselator Variable A in Cell 59 [Cell 59]
   rate = (A_39 + (-1) * A_59) * Da
2850. Diffusion of A from Cell 39 to Cell 65: Brusselator Variable A in Cell 39 [Cell 39] => Brusselator Variable A in Cell 65 [Cell 65]
   rate = (A_39 + (-1) * A_65) * Da
2851. Diffusion of A from Cell 40 to Cell 51: Brusselator Variable A in Cell 40 [Cell 40] => Brusselator Variable A in Cell 51 [Cell 51]
   rate = (A_40 + (-1) * A_51) * Da
2852. Diffusion of A from Cell 40 to Cell 56: Brusselator Variable A in Cell 40 [Cell 40] => Brusselator Variable A in Cell 56 [Cell 56]
   rate = (A_40 + (-1) * A_56) * Da
2853. Diffusion of A from Cell 41 to Cell 52: Brusselator Variable A in Cell 41 [Cell 41] => Brusselator Variable A in Cell 52 [Cell 52]
   rate = (A_41 + (-1) * A_52) * Da
2854. Diffusion of A from Cell 41 to Cell 60: Brusselator Variable A in Cell 41 [Cell 41] => Brusselator Variable A in Cell 60 [Cell 60]
   rate = (A_41 + (-1) * A_60) * Da
2855. Diffusion of A from Cell 42 to Cell 48: Brusselator Variable A in Cell 42 [Cell 42] => Brusselator Variable A in Cell 48 [Cell 48]
   rate = (A_42 + (-1) * A_48) * Da
2856. Diffusion of A from Cell 42 to Cell 58: Brusselator Variable A in Cell 42 [Cell 42] => Brusselator Variable A in Cell 58 [Cell 58]
   rate = (A_42 + (-1) * A_58) * Da
2857. Diffusion of A from Cell 43 to Cell 50: Brusselator Variable A in Cell 43 [Cell 43] => Brusselator Variable A in Cell 50 [Cell 50]
   rate = (A_43 + (-1) * A_50) * Da
2858. Diffusion of A from Cell 43 to Cell 59: Brusselator Variable A in Cell 43 [Cell 43] => Brusselator Variable A in Cell 59 [Cell 59]
   rate = (A_43 + (-1) * A_59) * Da
2859. Diffusion of A from Cell 43 to Cell 61: Brusselator Variable A in Cell 43 [Cell 43] => Brusselator Variable A in Cell 61 [Cell 61]
   rate = (A_43 + (-1) * A_61) * Da
2860. Diffusion of A from Cell 43 to Cell 64: Brusselator Variable A in Cell 43 [Cell 43] => Brusselator Variable A in Cell 64 [Cell 64]
   rate = (A_43 + (-1) * A_64) * Da
2861. Diffusion of A from Cell 44 to Cell 46: Brusselator Variable A in Cell 44 [Cell 44] => Brusselator Variable A in Cell 46 [Cell 46]
   rate = (A_44 + (-1) * A_46) * Da
2862. Diffusion of A from Cell 44 to Cell 55: Brusselator Variable A in Cell 44 [Cell 44] => Brusselator Variable A in Cell 55 [Cell 55]
   rate = (A_44 + (-1) * A_55) * Da
2863. Diffusion of A from Cell 44 to Cell 66: Brusselator Variable A in Cell 44 [Cell 44] => Brusselator Variable A in Cell 66 [Cell 66]
   rate = (A_44 + (-1) * A_66) * Da
2864. Diffusion of A from Cell 44 to Cell 67: Brusselator Variable A in Cell 44 [Cell 44] => Brusselator Variable A in Cell 67 [Cell 67]
   rate = (A_44 + (-1) * A_67) * Da
2865. Diffusion of A from Cell 45 to Cell 46: Brusselator Variable A in Cell 45 [Cell 45] => Brusselator Variable A in Cell 46 [Cell 46]
   rate = (A_45 + (-1) * A_46) * Da
2866. Diffusion of A from Cell 45 to Cell 54: Brusselator Variable A in Cell 45 [Cell 45] => Brusselator Variable A in Cell 54 [Cell 54]
   rate = (A_45 + (-1) * A_54) * Da
2867. Diffusion of A from Cell 45 to Cell 75: Brusselator Variable A in Cell 45 [Cell 45] => Brusselator Variable A in Cell 75 [Cell 75]
   rate = (A_45 + (-1) * A_75) * Da
2868. Diffusion of A from Cell 46 to Cell 55: Brusselator Variable A in Cell 46 [Cell 46] => Brusselator Variable A in Cell 55 [Cell 55]
   rate = (A_46 + (-1) * A_55) * Da
2869. Diffusion of A from Cell 46 to Cell 68: Brusselator Variable A in Cell 46 [Cell 46] => Brusselator Variable A in Cell 68 [Cell 68]
   rate = (A_46 + (-1) * A_68) * Da
2870. Diffusion of A from Cell 46 to Cell 69: Brusselator Variable A in Cell 46 [Cell 46] => Brusselator Variable A in Cell 69 [Cell 69]
   rate = (A_46 + (-1) * A_69) * Da
2871. Diffusion of A from Cell 47 to Cell 48: Brusselator Variable A in Cell 47 [Cell 47] => Brusselator Variable A in Cell 48 [Cell 48]
   rate = (A_47 + (-1) * A_48) * Da
2872. Diffusion of A from Cell 47 to Cell 49: Brusselator Variable A in Cell 47 [Cell 47] => Brusselator Variable A in Cell 49 [Cell 49]
   rate = (A_47 + (-1) * A_49) * Da
2873. Diffusion of A from Cell 47 to Cell 63: Brusselator Variable A in Cell 47 [Cell 47] => Brusselator Variable A in Cell 63 [Cell 63]
   rate = (A_47 + (-1) * A_63) * Da
2874. Diffusion of A from Cell 48 to Cell 58: Brusselator Variable A in Cell 48 [Cell 48] => Brusselator Variable A in Cell 58 [Cell 58]
   rate = (A_48 + (-1) * A_58) * Da
2875. Diffusion of A from Cell 48 to Cell 63: Brusselator Variable A in Cell 48 [Cell 48] => Brusselator Variable A in Cell 63 [Cell 63]
   rate = (A_48 + (-1) * A_63) * Da
2876. Diffusion of A from Cell 48 to Cell 73: Brusselator Variable A in Cell 48 [Cell 48] => Brusselator Variable A in Cell 73 [Cell 73]
   rate = (A_48 + (-1) * A_73) * Da
2877. Diffusion of A from Cell 48 to Cell 77: Brusselator Variable A in Cell 48 [Cell 48] => Brusselator Variable A in Cell 77 [Cell 77]
   rate = (A_48 + (-1) * A_77) * Da
2878. Diffusion of A from Cell 49 to Cell 57: Brusselator Variable A in Cell 49 [Cell 49] => Brusselator Variable A in Cell 57 [Cell 57]
   rate = (A_49 + (-1) * A_57) * Da
2879. Diffusion of A from Cell 49 to Cell 63: Brusselator Variable A in Cell 49 [Cell 49] => Brusselator Variable A in Cell 63 [Cell 63]
   rate = (A_49 + (-1) * A_63) * Da
2880. Diffusion of A from Cell 49 to Cell 76: Brusselator Variable A in Cell 49 [Cell 49] => Brusselator Variable A in Cell 76 [Cell 76]
   rate = (A_49 + (-1) * A_76) * Da
2881. Diffusion of A from Cell 50 to Cell 61: Brusselator Variable A in Cell 50 [Cell 50] => Brusselator Variable A in Cell 61 [Cell 61]
   rate = (A_50 + (-1) * A_61) * Da
2882. Diffusion of A from Cell 50 to Cell 82: Brusselator Variable A in Cell 50 [Cell 50] => Brusselator Variable A in Cell 82 [Cell 82]
   rate = (A_50 + (-1) * A_82) * Da
2883. Diffusion of A from Cell 51 to Cell 52: Brusselator Variable A in Cell 51 [Cell 51] => Brusselator Variable A in Cell 52 [Cell 52]
   rate = (A_51 + (-1) * A_52) * Da
2884. Diffusion of A from Cell 51 to Cell 56: Brusselator Variable A in Cell 51 [Cell 51] => Brusselator Variable A in Cell 56 [Cell 56]
   rate = (A_51 + (-1) * A_56) * Da
2885. Diffusion of A from Cell 51 to Cell 71: Brusselator Variable A in Cell 51 [Cell 51] => Brusselator Variable A in Cell 71 [Cell 71]
   rate = (A_51 + (-1) * A_71) * Da
2886. Diffusion of A from Cell 51 to Cell 72: Brusselator Variable A in Cell 51 [Cell 51] => Brusselator Variable A in Cell 72 [Cell 72]
   rate = (A_51 + (-1) * A_72) * Da
2887. Diffusion of A from Cell 51 to Cell 84: Brusselator Variable A in Cell 51 [Cell 51] => Brusselator Variable A in Cell 84 [Cell 84]
   rate = (A_51 + (-1) * A_84) * Da
2888. Diffusion of A from Cell 52 to Cell 60: Brusselator Variable A in Cell 52 [Cell 52] => Brusselator Variable A in Cell 60 [Cell 60]
   rate = (A_52 + (-1) * A_60) * Da
2889. Diffusion of A from Cell 52 to Cell 72: Brusselator Variable A in Cell 52 [Cell 52] => Brusselator Variable A in Cell 72 [Cell 72]
   rate = (A_52 + (-1) * A_72) * Da
2890. Diffusion of A from Cell 53 to Cell 54: Brusselator Variable A in Cell 53 [Cell 53] => Brusselator Variable A in Cell 54 [Cell 54]
   rate = (A_53 + (-1) * A_54) * Da
2891. Diffusion of A from Cell 53 to Cell 65: Brusselator Variable A in Cell 53 [Cell 53] => Brusselator Variable A in Cell 65 [Cell 65]
   rate = (A_53 + (-1) * A_65) * Da
2892. Diffusion of A from Cell 53 to Cell 70: Brusselator Variable A in Cell 53 [Cell 53] => Brusselator Variable A in Cell 70 [Cell 70]
   rate = (A_53 + (-1) * A_70) * Da
2893. Diffusion of A from Cell 53 to Cell 74: Brusselator Variable A in Cell 53 [Cell 53] => Brusselator Variable A in Cell 74 [Cell 74]
   rate = (A_53 + (-1) * A_74) * Da
2894. Diffusion of A from Cell 54 to Cell 74: Brusselator Variable A in Cell 54 [Cell 54] => Brusselator Variable A in Cell 74 [Cell 74]
   rate = (A_54 + (-1) * A_74) * Da
2895. Diffusion of A from Cell 54 to Cell 75: Brusselator Variable A in Cell 54 [Cell 54] => Brusselator Variable A in Cell 75 [Cell 75]
   rate = (A_54 + (-1) * A_75) * Da
2896. Diffusion of A from Cell 55 to Cell 66: Brusselator Variable A in Cell 55 [Cell 55] => Brusselator Variable A in Cell 66 [Cell 66]
   rate = (A_55 + (-1) * A_66) * Da
2897. Diffusion of A from Cell 55 to Cell 69: Brusselator Variable A in Cell 55 [Cell 55] => Brusselator Variable A in Cell 69 [Cell 69]
   rate = (A_55 + (-1) * A_69) * Da
2898. Diffusion of A from Cell 55 to Cell 86: Brusselator Variable A in Cell 55 [Cell 55] => Brusselator Variable A in Cell 86 [Cell 86]
   rate = (A_55 + (-1) * A_86) * Da
2899. Diffusion of A from Cell 56 to Cell 62: Brusselator Variable A in Cell 56 [Cell 56] => Brusselator Variable A in Cell 62 [Cell 62]
   rate = (A_56 + (-1) * A_62) * Da
2900. Diffusion of A from Cell 56 to Cell 67: Brusselator Variable A in Cell 56 [Cell 56] => Brusselator Variable A in Cell 67 [Cell 67]
   rate = (A_56 + (-1) * A_67) * Da
2901. Diffusion of A from Cell 56 to Cell 71: Brusselator Variable A in Cell 56 [Cell 56] => Brusselator Variable A in Cell 71 [Cell 71]
   rate = (A_56 + (-1) * A_71) * Da
2902. Diffusion of A from Cell 57 to Cell 60: Brusselator Variable A in Cell 57 [Cell 57] => Brusselator Variable A in Cell 60 [Cell 60]
   rate = (A_57 + (-1) * A_60) * Da
2903. Diffusion of A from Cell 57 to Cell 76: Brusselator Variable A in Cell 57 [Cell 57] => Brusselator Variable A in Cell 76 [Cell 76]
   rate = (A_57 + (-1) * A_76) * Da
2904. Diffusion of A from Cell 57 to Cell 81: Brusselator Variable A in Cell 57 [Cell 57] => Brusselator Variable A in Cell 81 [Cell 81]
   rate = (A_57 + (-1) * A_81) * Da
2905. Diffusion of A from Cell 57 to Cell 85: Brusselator Variable A in Cell 57 [Cell 57] => Brusselator Variable A in Cell 85 [Cell 85]
   rate = (A_57 + (-1) * A_85) * Da
2906. Diffusion of A from Cell 58 to Cell 77: Brusselator Variable A in Cell 58 [Cell 58] => Brusselator Variable A in Cell 77 [Cell 77]
   rate = (A_58 + (-1) * A_77) * Da
2907. Diffusion of A from Cell 58 to Cell 78: Brusselator Variable A in Cell 58 [Cell 58] => Brusselator Variable A in Cell 78 [Cell 78]
   rate = (A_58 + (-1) * A_78) * Da
2908. Diffusion of A from Cell 59 to Cell 64: Brusselator Variable A in Cell 59 [Cell 59] => Brusselator Variable A in Cell 64 [Cell 64]
   rate = (A_59 + (-1) * A_64) * Da
2909. Diffusion of A from Cell 59 to Cell 65: Brusselator Variable A in Cell 59 [Cell 59] => Brusselator Variable A in Cell 65 [Cell 65]
   rate = (A_59 + (-1) * A_65) * Da
2910. Diffusion of A from Cell 59 to Cell 83: Brusselator Variable A in Cell 59 [Cell 59] => Brusselator Variable A in Cell 83 [Cell 83]
   rate = (A_59 + (-1) * A_83) * Da
2911. Diffusion of A from Cell 59 to Cell 87: Brusselator Variable A in Cell 59 [Cell 59] => Brusselator Variable A in Cell 87 [Cell 87]
   rate = (A_59 + (-1) * A_87) * Da
2912. Diffusion of A from Cell 60 to Cell 72: Brusselator Variable A in Cell 60 [Cell 60] => Brusselator Variable A in Cell 72 [Cell 72]
   rate = (A_60 + (-1) * A_72) * Da
2913. Diffusion of A from Cell 60 to Cell 80: Brusselator Variable A in Cell 60 [Cell 60] => Brusselator Variable A in Cell 80 [Cell 80]
   rate = (A_60 + (-1) * A_80) * Da
2914. Diffusion of A from Cell 60 to Cell 85: Brusselator Variable A in Cell 60 [Cell 60] => Brusselator Variable A in Cell 85 [Cell 85]
   rate = (A_60 + (-1) * A_85) * Da
2915. Diffusion of A from Cell 61 to Cell 64: Brusselator Variable A in Cell 61 [Cell 61] => Brusselator Variable A in Cell 64 [Cell 64]
   rate = (A_61 + (-1) * A_64) * Da
2916. Diffusion of A from Cell 61 to Cell 82: Brusselator Variable A in Cell 61 [Cell 61] => Brusselator Variable A in Cell 82 [Cell 82]
   rate = (A_61 + (-1) * A_82) * Da
2917. Diffusion of A from Cell 61 to Cell 89: Brusselator Variable A in Cell 61 [Cell 61] => Brusselator Variable A in Cell 89 [Cell 89]
   rate = (A_61 + (-1) * A_89) * Da
2918. Diffusion of A from Cell 61 to Cell 96: Brusselator Variable A in Cell 61 [Cell 61] => Brusselator Variable A in Cell 96 [Cell 96]
   rate = (A_61 + (-1) * A_96) * Da
2919. Diffusion of A from Cell 62 to Cell 67: Brusselator Variable A in Cell 62 [Cell 62] => Brusselator Variable A in Cell 67 [Cell 67]
   rate = (A_62 + (-1) * A_67) * Da
2920. Diffusion of A from Cell 62 to Cell 71: Brusselator Variable A in Cell 62 [Cell 62] => Brusselator Variable A in Cell 71 [Cell 71]
   rate = (A_62 + (-1) * A_71) * Da
2921. Diffusion of A from Cell 62 to Cell 79: Brusselator Variable A in Cell 62 [Cell 62] => Brusselator Variable A in Cell 79 [Cell 79]
   rate = (A_62 + (-1) * A_79) * Da
2922. Diffusion of A from Cell 63 to Cell 73: Brusselator Variable A in Cell 63 [Cell 63] => Brusselator Variable A in Cell 73 [Cell 73]
   rate = (A_63 + (-1) * A_73) * Da
2923. Diffusion of A from Cell 63 to Cell 76: Brusselator Variable A in Cell 63 [Cell 63] => Brusselator Variable A in Cell 76 [Cell 76]
   rate = (A_63 + (-1) * A_76) * Da
2924. Diffusion of A from Cell 64 to Cell 83: Brusselator Variable A in Cell 64 [Cell 64] => Brusselator Variable A in Cell 83 [Cell 83]
   rate = (A_64 + (-1) * A_83) * Da
2925. Diffusion of A from Cell 64 to Cell 96: Brusselator Variable A in Cell 64 [Cell 64] => Brusselator Variable A in Cell 96 [Cell 96]
   rate = (A_64 + (-1) * A_96) * Da
2926. Diffusion of A from Cell 65 to Cell 70: Brusselator Variable A in Cell 65 [Cell 65] => Brusselator Variable A in Cell 70 [Cell 70]
   rate = (A_65 + (-1) * A_70) * Da
2927. Diffusion of A from Cell 65 to Cell 87: Brusselator Variable A in Cell 65 [Cell 65] => Brusselator Variable A in Cell 87 [Cell 87]
   rate = (A_65 + (-1) * A_87) * Da
2928. Diffusion of A from Cell 65 to Cell 97: Brusselator Variable A in Cell 65 [Cell 65] => Brusselator Variable A in Cell 97 [Cell 97]
   rate = (A_65 + (-1) * A_97) * Da
2929. Diffusion of A from Cell 65 to Cell 100: Brusselator Variable A in Cell 65 [Cell 65] => Brusselator Variable A in Cell 100 [Cell 100]
   rate = (A_65 + (-1) * A_100) * Da
2930. Diffusion of A from Cell 66 to Cell 67: Brusselator Variable A in Cell 66 [Cell 66] => Brusselator Variable A in Cell 67 [Cell 67]
   rate = (A_66 + (-1) * A_67) * Da
2931. Diffusion of A from Cell 66 to Cell 79: Brusselator Variable A in Cell 66 [Cell 66] => Brusselator Variable A in Cell 79 [Cell 79]
   rate = (A_66 + (-1) * A_79) * Da
2932. Diffusion of A from Cell 66 to Cell 86: Brusselator Variable A in Cell 66 [Cell 66] => Brusselator Variable A in Cell 86 [Cell 86]
   rate = (A_66 + (-1) * A_86) * Da
2933. Diffusion of A from Cell 66 to Cell 91: Brusselator Variable A in Cell 66 [Cell 66] => Brusselator Variable A in Cell 91 [Cell 91]
   rate = (A_66 + (-1) * A_91) * Da
2934. Diffusion of A from Cell 67 to Cell 79: Brusselator Variable A in Cell 67 [Cell 67] => Brusselator Variable A in Cell 79 [Cell 79]
   rate = (A_67 + (-1) * A_79) * Da
2935. Diffusion of A from Cell 68 to Cell 69: Brusselator Variable A in Cell 68 [Cell 68] => Brusselator Variable A in Cell 69 [Cell 69]
   rate = (A_68 + (-1) * A_69) * Da
2936. Diffusion of A from Cell 68 to Cell 75: Brusselator Variable A in Cell 68 [Cell 68] => Brusselator Variable A in Cell 75 [Cell 75]
   rate = (A_68 + (-1) * A_75) * Da
2937. Diffusion of A from Cell 68 to Cell 94: Brusselator Variable A in Cell 68 [Cell 68] => Brusselator Variable A in Cell 94 [Cell 94]
   rate = (A_68 + (-1) * A_94) * Da
2938. Diffusion of A from Cell 69 to Cell 86: Brusselator Variable A in Cell 69 [Cell 69] => Brusselator Variable A in Cell 86 [Cell 86]
   rate = (A_69 + (-1) * A_86) * Da
2939. Diffusion of A from Cell 69 to Cell 94: Brusselator Variable A in Cell 69 [Cell 69] => Brusselator Variable A in Cell 94 [Cell 94]
   rate = (A_69 + (-1) * A_94) * Da
2940. Diffusion of A from Cell 69 to Cell 98: Brusselator Variable A in Cell 69 [Cell 69] => Brusselator Variable A in Cell 98 [Cell 98]
   rate = (A_69 + (-1) * A_98) * Da
2941. Diffusion of A from Cell 70 to Cell 74: Brusselator Variable A in Cell 70 [Cell 70] => Brusselator Variable A in Cell 74 [Cell 74]
   rate = (A_70 + (-1) * A_74) * Da
2942. Diffusion of A from Cell 70 to Cell 93: Brusselator Variable A in Cell 70 [Cell 70] => Brusselator Variable A in Cell 93 [Cell 93]
   rate = (A_70 + (-1) * A_93) * Da
2943. Diffusion of A from Cell 70 to Cell 97: Brusselator Variable A in Cell 70 [Cell 70] => Brusselator Variable A in Cell 97 [Cell 97]
   rate = (A_70 + (-1) * A_97) * Da
2944. Diffusion of A from Cell 71 to Cell 79: Brusselator Variable A in Cell 71 [Cell 71] => Brusselator Variable A in Cell 79 [Cell 79]
   rate = (A_71 + (-1) * A_79) * Da
2945. Diffusion of A from Cell 71 to Cell 84: Brusselator Variable A in Cell 71 [Cell 71] => Brusselator Variable A in Cell 84 [Cell 84]
   rate = (A_71 + (-1) * A_84) * Da
2946. Diffusion of A from Cell 72 to Cell 80: Brusselator Variable A in Cell 72 [Cell 72] => Brusselator Variable A in Cell 80 [Cell 80]
   rate = (A_72 + (-1) * A_80) * Da
2947. Diffusion of A from Cell 72 to Cell 84: Brusselator Variable A in Cell 72 [Cell 72] => Brusselator Variable A in Cell 84 [Cell 84]
   rate = (A_72 + (-1) * A_84) * Da
2948. Diffusion of A from Cell 72 to Cell 102: Brusselator Variable A in Cell 72 [Cell 72] => Brusselator Variable A in Cell 102 [Cell 102]
   rate = (A_72 + (-1) * A_102) * Da
2949. Diffusion of A from Cell 73 to Cell 76: Brusselator Variable A in Cell 73 [Cell 73] => Brusselator Variable A in Cell 76 [Cell 76]
   rate = (A_73 + (-1) * A_76) * Da
2950. Diffusion of A from Cell 73 to Cell 77: Brusselator Variable A in Cell 73 [Cell 73] => Brusselator Variable A in Cell 77 [Cell 77]
   rate = (A_73 + (-1) * A_77) * Da
2951. Diffusion of A from Cell 73 to Cell 92: Brusselator Variable A in Cell 73 [Cell 73] => Brusselator Variable A in Cell 92 [Cell 92]
   rate = (A_73 + (-1) * A_92) * Da
2952. Diffusion of A from Cell 74 to Cell 75: Brusselator Variable A in Cell 74 [Cell 74] => Brusselator Variable A in Cell 75 [Cell 75]
   rate = (A_74 + (-1) * A_75) * Da
2953. Diffusion of A from Cell 74 to Cell 90: Brusselator Variable A in Cell 74 [Cell 74] => Brusselator Variable A in Cell 90 [Cell 90]
   rate = (A_74 + (-1) * A_90) * Da
2954. Diffusion of A from Cell 74 to Cell 93: Brusselator Variable A in Cell 74 [Cell 74] => Brusselator Variable A in Cell 93 [Cell 93]
   rate = (A_74 + (-1) * A_93) * Da
2955. Diffusion of A from Cell 75 to Cell 90: Brusselator Variable A in Cell 75 [Cell 75] => Brusselator Variable A in Cell 90 [Cell 90]
   rate = (A_75 + (-1) * A_90) * Da
2956. Diffusion of A from Cell 75 to Cell 94: Brusselator Variable A in Cell 75 [Cell 75] => Brusselator Variable A in Cell 94 [Cell 94]
   rate = (A_75 + (-1) * A_94) * Da
2957. Diffusion of A from Cell 76 to Cell 81: Brusselator Variable A in Cell 76 [Cell 76] => Brusselator Variable A in Cell 81 [Cell 81]
   rate = (A_76 + (-1) * A_81) * Da
2958. Diffusion of A from Cell 76 to Cell 92: Brusselator Variable A in Cell 76 [Cell 76] => Brusselator Variable A in Cell 92 [Cell 92]
   rate = (A_76 + (-1) * A_92) * Da
2959. Diffusion of A from Cell 76 to Cell 95: Brusselator Variable A in Cell 76 [Cell 76] => Brusselator Variable A in Cell 95 [Cell 95]
   rate = (A_76 + (-1) * A_95) * Da
2960. Diffusion of A from Cell 77 to Cell 78: Brusselator Variable A in Cell 77 [Cell 77] => Brusselator Variable A in Cell 78 [Cell 78]
   rate = (A_77 + (-1) * A_78) * Da
2961. Diffusion of A from Cell 77 to Cell 92: Brusselator Variable A in Cell 77 [Cell 77] => Brusselator Variable A in Cell 92 [Cell 92]
   rate = (A_77 + (-1) * A_92) * Da
2962. Diffusion of A from Cell 77 to Cell 103: Brusselator Variable A in Cell 77 [Cell 77] => Brusselator Variable A in Cell 103 [Cell 103]
   rate = (A_77 + (-1) * A_103) * Da
2963. Diffusion of A from Cell 77 to Cell 107: Brusselator Variable A in Cell 77 [Cell 77] => Brusselator Variable A in Cell 107 [Cell 107]
   rate = (A_77 + (-1) * A_107) * Da
2964. Diffusion of A from Cell 78 to Cell 107: Brusselator Variable A in Cell 78 [Cell 78] => Brusselator Variable A in Cell 107 [Cell 107]
   rate = (A_78 + (-1) * A_107) * Da
2965. Diffusion of A from Cell 79 to Cell 84: Brusselator Variable A in Cell 79 [Cell 79] => Brusselator Variable A in Cell 84 [Cell 84]
   rate = (A_79 + (-1) * A_84) * Da
2966. Diffusion of A from Cell 79 to Cell 91: Brusselator Variable A in Cell 79 [Cell 79] => Brusselator Variable A in Cell 91 [Cell 91]
   rate = (A_79 + (-1) * A_91) * Da
2967. Diffusion of A from Cell 79 to Cell 99: Brusselator Variable A in Cell 79 [Cell 79] => Brusselator Variable A in Cell 99 [Cell 99]
   rate = (A_79 + (-1) * A_99) * Da
2968. Diffusion of A from Cell 79 to Cell 101: Brusselator Variable A in Cell 79 [Cell 79] => Brusselator Variable A in Cell 101 [Cell 101]
   rate = (A_79 + (-1) * A_101) * Da
2969. Diffusion of A from Cell 80 to Cell 85: Brusselator Variable A in Cell 80 [Cell 80] => Brusselator Variable A in Cell 85 [Cell 85]
   rate = (A_80 + (-1) * A_85) * Da
2970. Diffusion of A from Cell 80 to Cell 88: Brusselator Variable A in Cell 80 [Cell 80] => Brusselator Variable A in Cell 88 [Cell 88]
   rate = (A_80 + (-1) * A_88) * Da
2971. Diffusion of A from Cell 80 to Cell 102: Brusselator Variable A in Cell 80 [Cell 80] => Brusselator Variable A in Cell 102 [Cell 102]
   rate = (A_80 + (-1) * A_102) * Da